Caspase3 activation signaling ( TNFR1 signaling pathway )

Organism: Homo sapiens
Source: INOH (Pathway Commons 12) IEV_0003413

References, PMID: 16200196

Steps in order:

Step 1: Cleavage
Procaspase3 => caspase3 caspase domain + caspase3 prodomain
Location: cytosol
Catalysed by: Caspase9
Where:
  Procaspase3: any of CASP3
  caspase3 caspase domain = complex of p17, p12
  p17: any of CASP3
  p12: any of CASP3
  caspase3 prodomain: any of CASP3
  Caspase9 = complex of caspase9 caspase domain, caspase9 caspase domain
  caspase9 caspase domain = complex of p20 (CASP9), p10 (CASP9)
References, PMID: 16200196
Follows, from another pathway: Caspase9 activation signaling ( TNFR1 signaling pathway )
Followed by: step 2

Step 2: Binding
caspase3 caspase domain + caspase3 caspase domain => Caspase3
Location: cytosol
Where:
  Caspase3 = complex of caspase3 caspase domain, caspase3 caspase domain
References, PMID: 16200196

Genes (2): CASP3, CASP9